mmu-miR-1906
Mus musculus, miRTarBase

Content: experimentally tested microRNA to target interactions; genes are those of the organism named

Weak evidence from HITS-CLIP, PMID 19536157 (1):
Irgq

Weak evidence from HITS-CLIP, PMID 21258322 (13):
- Armcx6 (armadillo repeat containing, X-linked 6)
- Dhdh (dihydrodiol dehydrogenase)
- Fam168b (family with sequence similarity 168, member B)
- Fbxo21 (F-box protein 21)
- Fgd4 (FYVE, RhoGEF and PH domain containing 4)
- Isoc1 (isochorismatase domain containing 1)
- Klc1 (kinesin light chain 1)
- Mapkap1 (mitogen-activated protein kinase associated protein 1)
- Opa1 (OPA1, mitochondrial dynamin like GTPase)
- Otop1 (otopetrin 1)
- Oxsm (3-oxoacyl-ACP synthase, mitochondrial)
- Pacsin2 (protein kinase C and casein kinase substrate in neurons 2)
- Tacc1 (transforming, acidic coiled-coil containing protein 1)

Weak evidence from HITS-CLIP, PMID 23142080 (2):
Cdc14b Spen

Weak evidence from HITS-CLIP, PMID 23597149 (7):
Itgav, Pomk, Sorcs2, Angel1, Ddx19b, Itsn1, Spsb4

Weak evidence from HITS-CLIP, PMID 25083871 (4):
Cox15, Tln2, Mbtps2, Mtf1
